SSSCA1: innate immunity interactions
Curated in InnateDB. Organism: Homo sapiens.

IL16 interacts with SSSCA1 (physical association). two hybrid, PMID 16189514
Ubiquitination reaction involving SSSCA1 and UBB (ubiquitination reaction). ubiquitinase assay, T cell, T-lymphocyte cell line, PMID 24816145